MNXR106137: Resistance-Nodulation-Cell Division (RND)

Reaction: hydrogencarbonate [side 1] + 2,4-dinitrophenyl-S-glutathione [side 1] + thromboxane B2 [side 2] = hydrogencarbonate [side 2] + 2,4-dinitrophenyl-S-glutathione [side 2] + thromboxane B2 [side 1]
Mass and charge balanced. Transport between compartments.
Compounds:
- hydrogencarbonate (MNXM1094693; chebi:17544), CHO3, charge -1, SMILES [H]OC(=O)[O-]
- 2,4-dinitrophenyl-S-glutathione (MNXM1101886; chebi:133977), C16H18N5O10S, charge -1, SMILES [NH3+][C@@H](CCC(=O)N[C@@H](CSC1=C([N+](=O)[O-])C=C([N+](=O)[O-])C=C1)C(=O)NCC(=O)[O-])C(=O)[O-]
- thromboxane B2 (MNXM1104004; chebi:90696), C20H33O6, charge -1, SMILES CCCCC[C@H](O)/C=C/[C@H]1OC(O)C[C@H](O)[C@@H]1C/C=C\CCCC(=O)[O-]
EC numbers: 2.A.60.1.5

The same reaction in each source database:
- BiGG r2240 (Resistance-Nodulation-Cell Division (RND)): Bicarbonate [extracellular] + Thromboxane-b2 [cytosol] + S-glutathionyl-2-4-dinitrobenzene [extracellular] = Bicarbonate [cytosol] + Thromboxane-b2 [extracellular] + S-glutathionyl-2-4-dinitrobenzene [cytosol]
- VMH r2240: Bicarbonate [cytosol] + 1-(S-Glutathionyl)-2,4-Dinitrobenzene [cytosol] + thromboxane-b2 [extracellular] => Bicarbonate [extracellular] + 1-(S-Glutathionyl)-2,4-Dinitrobenzene [extracellular] + thromboxane-b2 [cytosol]
